Organism: Homo sapiens
Source: DisGeNet, disease

Members (44):
- BRAF, BRD4, CCL2, CCND1, CDH1, CDKN1B, CSF2, CXCL10, CXCL8, DICER1, ENPP2, EPO, EPOR, HIF1A, HPGD, HRAS, IFNA2, IL1B, IL6, KRAS, MTOR, NCOA4, NRAS, PDGFA, PIK3CA, PPARG, PRDM2, PRKAR1A, PTEN, PTGES2, PTGS2, RAP1GAP, RET, RXRA, SLC5A5, TCF7L1, TERT, TNF, TP53, TPM3, TPR, TSC2, TSHR, WRN

Category: Thyroid carcinoma